ModelSEED model template for core metabolism, version 6. Each reaction is followed by the functional roles that bring it into a model.

NADPH + H+ + d-biotin d-sulfoxide => H2O + NADP + BIOT (rxn08179; conditional)
  requires: Biotin sulfoxide reductase (EC 1.-.-.-) OR Biotin sulfoxide reductase OR Free methionine-(S)-sulfoxide reductase

Name of this pathway: Biotin metabolism